# Glutaredoxin-3 (grxC, PA5129)

Organism: Pseudomonas aeruginosa PAO1
General function: Involved in electron carrier activity
Specific function: The disulfide bond functions as an electron carrier in the glutathione-dependent synthesis of deoxyribonucleotides by the enzyme ribonucleotide reductase. In addition, it is also involved in reducing some disulfides in a coupled system with glutathione reductase